# AT5G17670, hydrolase-like protein (Arabidopsis thaliana)

Lipid-related gene in the LIPID MAPS Proteome Database (LMP010490). Gene ID 831633. UniProt Q9FN84.

Synonyms: MVA3.2; MVA3_2
GO function: hydrolase activity, acting on ester bonds (IEA)
GO process: GPI anchor metabolic process (IEA); intracellular protein transport (IEA)
GO component: chloroplast (IDA); chloroplast envelope (IDA)
Domains: Alpha/Beta hydrolase fold; GPI inositol-deacylase PGAP1-like